Relations of Homo sapiens GRAMD1A in Comparative Toxicogenomics Database, through Pathway Commons

GRAMD1A is affected by 17beta-estradiol [PMID 22217510, 31614463]; Arsenic [PMID 25304211]; Copper [PMID 24690739]; Enterolactone [PMID 19167446]; FR900359 [PMID 37730182]; Resveratrol [PMID 19167446, 23557933]; S-(1,2-dichlorovinyl)-L-cysteine [PMID 35811015]; aristolochic acid A [PMID 33212167]; benzo[a]pyrene [PMID 27901495]; caffeine [PMID 35688186]; coumarin [PMID 35688186]; coumestrol [PMID 19167446]; cyclosporin A [PMID 25562108]; dicrotophos [PMID 28302478]; disulfiram [PMID 24690739]; doxorubicin [PMID 29803840]; leflunomide [PMID 28988120]; lipopolysaccharide [PMID 35811015]; norethisterone acetate [PMID 22217510]; ozone [PMID 35430440]; sunitinib [PMID 31533062]; temozolomide [PMID 31758290]; tris(2-butoxyethyl) phosphate [PMID 29024780].